Pathway: Biosynthesis of vancomycin group antibiotics
KEGG reference pathway map01055
Class: Metabolism > Metabolism of terpenoids and polyketides

## Reactions
- dTDP-glucose => dTDP-4-oxo-6-deoxy-D-glucose. Reaction R06513: dTDP-glucose <=> dTDP-4-oxo-6-deoxy-D-glucose + H2O [EC 4.2.1.46]. Catalysed by dTDP-glucose 4,6-dehydratase (rfbB, rmlB, K01710).
- dTDP-4-oxo-6-deoxy-D-glucose => dTDP-3,4-dioxo-2,6-dideoxy-D-glucose. Reaction R05518: dTDP-4-oxo-6-deoxy-D-glucose <=> dTDP-3,4-dioxo-2,6-dideoxy-D-glucose + H2O [EC 4.2.1.159]. Catalysed by dTDP-4-dehydro-6-deoxy-alpha-D-glucopyranose 2,3-dehydratase (evaA, eryBVI, K16435).
- dTDP-3,4-dioxo-2,6-dideoxy-D-glucose => dTDP-3-amino-2,3,6-trideoxy-4-keto-D-glucose. Reaction R06631: dTDP-3,4-dioxo-2,6-dideoxy-D-glucose + L-Glutamate <=> dTDP-3-amino-2,3,6-trideoxy-4-keto-D-glucose + 2-Oxoglutarate [EC 2.6.1.-]. Catalysed by dTDP-3-amino-2,3,6-trideoxy-4-keto-D-glucose/dTDP-3-amino-3,4,6-trideoxy-alpha-D-glucose/dTDP-2,6-dideoxy-D-kanosamine transaminase (evaB, megDII, K16436).
- dTDP-3-amino-2,3,6-trideoxy-4-keto-D-glucose => dTDP-3-amino-2,3,6-trideoxy-C-methyl-D-erythro-hexopyranos-4-ulose. Reaction R06627: dTDP-3-amino-2,3,6-trideoxy-4-keto-D-glucose + S-Adenosyl-L-methionine <=> dTDP-3-amino-2,3,6-trideoxy-C-methyl-D-erythro-hexopyranos-4-ulose + S-Adenosyl-L-homocysteine. Catalysed by methylation protein EvaC (evaC, K16437).
- Reaction R06628: dTDP-3-amino-2,3,6-trideoxy-C-methyl-D-erythro-hexopyranos-4-ulose <=> dTDP-L-4-oxovancosamine [EC 5.1.3.-]. Catalysed by 5-epimerase (evaD, eryBVII, K16438).
- dTDP-L-4-oxovancosamine => dTDP-L-epivancosamine. Reaction R06629: dTDP-L-4-oxovancosamine + NADPH + H+ <=> dTDP-L-epivancosamine + NADP+. Catalysed by reductase EvaE (evaE, K16439).
- Reaction R06630: dTDP-L-4-oxovancosamine <=> dTDP-L-vancosamine. Catalysed by reductase VcaE (vcaE, K18836).
- Malonyl-CoA => 3,5-Dihydroxyphenylacetyl-CoA. Reaction R06625: 4 Malonyl-CoA <=> 3,5-Dihydroxyphenylacetyl-CoA + 3 CoA + 4 CO2 + H2O [EC 2.3.1.246]. Catalysed by 3,5-dihydroxyphenylacetyl-CoA synthase (dpgA, K16424); isomerase DpgB (dpgB, K16425); dehydration protein DpgD (dpgD, K16426).
- 3,5-Dihydroxyphenylacetyl-CoA => 3,5-Dihydroxyphenylglyoxylate. Reaction R06624: 3,5-Dihydroxyphenylacetyl-CoA + Oxygen <=> 3,5-Dihydroxyphenylglyoxylate + CoA [EC 1.13.11.80]. Catalysed by (3,5-dihydroxyphenyl)acetyl-CoA 1,2-dioxygenase (dpgC, K16427).
- 3,5-Dihydroxyphenylglyoxylate => 3,5-Dihydroxy-phenylglycine. Reaction R06634: 3,5-Dihydroxy-phenylglycine + 2-Oxoglutarate <=> 3,5-Dihydroxyphenylglyoxylate + L-Glutamate [EC 2.6.1.103]. Catalysed by (S)-3,5-dihydroxyphenylglycine transaminase (hpgT, nocG, K16423).
- L-Tyrosine + 4-Hydroxyphenylglyoxylate => 3-(4-Hydroxyphenyl)pyruvate + L-4-Hydroxyphenylglycine. Reaction R06626: 4-Hydroxyphenylglyoxylate + L-Tyrosine <=> L-4-Hydroxyphenylglycine + 3-(4-Hydroxyphenyl)pyruvate [EC 2.6.1.103]. Catalysed by (S)-3,5-dihydroxyphenylglycine transaminase (hpgT, nocG, K16423).
- 3-(4-Hydroxyphenyl)pyruvate => (S)-4-Hydroxymandelate. Reaction R06632: 3-(4-Hydroxyphenyl)pyruvate + Oxygen <=> (S)-4-Hydroxymandelate + CO2 [EC 1.13.11.46]. Catalysed by 4-hydroxymandelate synthase (hmaS, nocF, K16421).
- (S)-4-Hydroxymandelate => 4-Hydroxyphenylglyoxylate. Reaction R06633: (S)-4-Hydroxymandelate + Oxygen <=> 4-Hydroxyphenylglyoxylate + Hydrogen peroxide [EC 1.1.3.46]. Catalysed by 4-hydroxymandelate oxidase (hmo, nocN, K16422).

## Other orthologs on the map
- nonribosomal peptide synthetase CepA (cepA, K16428)
- nonribosomal peptide synthetase CepB (cepB, K16429)
- nonribosomal peptide synthetase CepC (cepC, K16430)
- FAD-dependent halogenase (cepH, sgcC3, K16431) [EC 1.14.19.-]
- nonribosomal peptide synthetase CepK (cepK, K16432)
- hydroxylation protein CepL (cepL, K16433)
- thioesterase CepJ (cepJ, K16434)
- chloroorienticin B synthase (gtfA, K16440) [EC 2.4.1.311]
- glycosyltransferase GtfC (gtfC, K16442)
- desvancosaminyl-vancomycin vancosaminetransferase (gtfD, K16443) [EC 2.4.1.322]
- vancomycin aglycone glucosyltransferase (gtfB, gtfE, K16444) [EC 2.4.1.310]
- oxidation protein CepE (cepE, oxyA, K16445)
- oxidation protein CepF (cepF, oxyB, K16446)
- oxidation protein CepG (cepG, oxyC, K16447)
- methylation protein MtfA (mtfA, K16448)

## Other compounds on the map
- Vancomycin (C06689)
- Chloroeremomycin (C12014)

## Related pathways
- Phenylalanine, tyrosine and tryptophan biosynthesis (map00400)
- Amino sugar and nucleotide sugar metabolism (map00520)
- Pyruvate metabolism (map00620)

## References
- Xu L et al. Complete genome sequence and comparative genomic analyses of the vancomycin-producing Amycolatopsis orientalis. BMC Genomics 15:363 (2014) doi:10.1186/1471-2164-15-363
- Hubbard BK and Walsh CT. Vancomycin assembly: nature's way. Angew Chem Int Ed Engl 42:730-65 (2003) doi:10.1002/anie.200390202
- Chen H et al. Deoxysugars in glycopeptide antibiotics: enzymatic synthesis of TDP-L-epivancosamine in chloroeremomycin biosynthesis. Proc Natl Acad Sci U S A 97:11942-7 (2000) doi:10.1073/pnas.210395097
- van Wageningen AM et al. Sequencing and analysis of genes involved in the biosynthesis of a vancomycin group antibiotic. Chem Biol 5:155-62 (1998) PMID:9545426
- PubMed ids linked to this entry: 11035791, 12596194, 24884615, 9545426
